Caption: In mammals, NAD+ can be synthesized through two pathways. The de novo pathway uses L-tryptophan as the precursor for NAD+ production in a multi-step pathway. The salvage pathway uses nicotinamide or nicotinic acid (together called niacin or vitamin B3) to make NAD+. In addition, nicotinamide riboside has been identified as a dietary precursor for NAD+ biosynthesis. QPRTase, quinolinic acid phosphoribosyltransferase; NPT, nicotinic acid phosphoribosyltransferase; NMNAT, nicotinamide/nicotinic acid mononucleotide adenylyltransferase; NAMPT, nicotinamide phosphoribosyltransferase; NADS, NAD synthase, NRK, nicotinamide riboside kinase.
Paper: SIRT1-dependent Regulation of Chromatin and Transcription: Linking NAD+ Metabolism and Signaling to the Control of Cellular Functions. Tong Zhang, et al. Biochim Biophys Acta. ;1804(8):1666-1675. PMC2886162, F3
Pathway figure: SIRT1-dependent Regulation of Chromatin and Transcription: Linking NAD+ Metabolism and Signaling to the Control of Cellular Functions
